Coumaphos
Mus musculus, Comparative Toxicogenomics Database, MeSH D003372

Interactions in context:
- Coumaphos binds to and results in increased activity of NR1I2 protein (PMID 33049310)
- Coumaphos binds to and results in increased activity of PPARG protein (PMID 33049310)
